T-box(Ile) regulon
Clostridium bartlettii DSM 16795, RegPrecise 3

Biological process: Amino acid metabolism
Effector: Ile-tRNA
Regulator family: RF00230
Regulog: T-box(Ile) - Clostridiaceae
Regulator type: RNA regulatory element
Size: 4 genes in 2 operons
Method: comparative genomics reconstruction; positions are relative to the first gene's start codon

Regulated operons:
- ileS. Element: AATAAAAGCTGTGAT... at -431 (score 120.6). Genes: ileS (CLOBAR_02773): Isoleucyl-tRNA synthetase (EC 6.1.1.5).
- CLOBAR_01658-ilvC-ilvB. Element: TAAAAGCTTTGACGG... at -383 (score 106.7). Genes: CLOBAR_01658: hypothetical protein; ilvC (CLOBAR_01659): Ketol-acid reductoisomerase (EC 1.1.1.86); ilvB (CLOBAR_01660): Acetolactate synthase large subunit (EC 2.2.1.6).
